Reaction: beta-D-fructose 1-phosphate + Protein-Histidines = D-fructose + Protein-3-phospho-L-histidines
Mass and charge balanced.
Compounds:
- beta-D-fructose 1-phosphate (MNXM1104787; chebi:138881), C6H11O9P, charge -2, SMILES O=P([O-])([O-])OC[C@@]1(O)O[C@H](CO)[C@@H](O)[C@@H]1O
- Protein-Histidines (MNXM680853; seedM:cpd27934), C6H8N3O*2, charge 1, SMILES [*][NH2+][C@@H](CC1=CNC=N1)C([*])=O
- D-fructose (MNXM1363862; chebi:37721), C6H12O6, charge 0, SMILES OC[C@H]1OC(O)(CO)[C@@H](O)[C@@H]1O
- Protein-3-phospho-L-histidines (MNXM680840; seedM:cpd27926), C6H7N3O4P*2, charge -1, SMILES [*][NH2+]C(CC1=CN=CN1P(=O)([O-])[O-])C([*])=O

The same reaction in each source database:
- ModelSEED: C10906 + Protein-3-phospho-L-histidines = D-fructose-1-phosphate + Protein-Histidines

Names: transport of fructose by PTS; FRUCTOSEPHOSPHO-RXN.c; Protein-Npi-phosphohistidine-sugar phosphotransferase; enzyme II of the phosphotransferase system
EC numbers: 2.7.1.69 (Transferred entry: 2.7.1.191, 2.7.1.192, 2.7.1.193, 2.7.1.194, 2.7.1.195, 2.7.1.196, 2.7.1.197, 2.7.1.198, 2.7.1.199, 2.7.1.200, 2.7.1.201, 2.7.1.202, 2.7.1.203, 2.7.1.204, 2.7.1.205, 2.7.1.206, 2.7.1.207 and 2.7.1.208)
Source identifiers: ModelSEED rxn19734
MetaNetX MNXR175449
